Automatic matches of the figure's words to Homo sapiens gene names (unchecked): AGRP, MC4R, NPY, POMC

Caption: Data presented here supports a model in which MC4R may couple to both Gαs signaling and regulation of Kir7.1 activity in PVN MC4R neurons. α-MSH results in elevation of intracellular cAMP through activation of Gαs, and inhibition of K+ efflux through Kir7.1, both of which are depolarizing. AgRP lowers the constitutive activity of the MC4R and blocks α-MSH binding, but data here shows that AgRP also acts as an agonist to increase K+ efflux through Kir7.1, producing a strong hyperpolarizing signal. The relative distribution and composition of the MC4R signaling complex in different subcellular compartments of PVN MC4R neurons has not been directly determined. Earlier models of α-MSH and AgRP action suggested competitive binding of these peptides to individual MC4R sites (orange box). Existing neuroanatomical data characterizing POMC and AgRP neuronal projections shows that α-MSH may act independently of AgRP at many sites in the CNS, since AgRP immunoreactive fibers are only observed in a subset of MC4R expressing nuclei containing POMC-immunoreative fibers (right circle, for review see ). The ability of AgRP to act independently of α-MSH as a potent hyperpolarizing agonist, via regulation of Kir7.1, suggests the likely existence of independent AgRP sites of action (left circle). Recent reconstruction of EM images of the PVN in which POMC and AgRP containing synaptic vesicles have been specifically labeled with a genetically encoded marker provides preliminary anatomical support for this new model. This study demonstrates that 52% of AgRP boutons in the PVN are not found in synapses, potentially supporting volume transmission of AgRP that may lead to competition with α-MSH at synaptic and/or non-synaptic sites. Additionally, the study found the vast majority of AgRP and POMC synaptic sites localized to different subcellular compartments of PVN neurons, supporting the independent action of both peptides. Synaptic release sites on soma were almost exclusively AgRP-containing, while POMC release sites were concentrated on distal dendrites. Another MC4R signaling pathway, involving cAMP/PKA-dependent activation of KATP channels and α-MSH induced hyperpolarization, has been demonstrated in MC4R neurons in the dorsal motor nucleus of the vagus in the brainstem (bottom right). Thus, while Kir7.1 signaling appears to be essential for depolarization of PVN MC4R neurons by α-MSH, Gαs signaling and elevation of cAMP may be depolarizing or hyperpolarizing, depending on the cellular context.
Paper: G-protein independent coupling of the MC4R to Kir 7.1 in hypothalamic neurons. Masoud Ghamari-Langroudi, et al. Nature. 2015 Apr 2;520(7545):94-98. PMC4383680, F10
Pathway figure: G-protein independent coupling of the MC4R to Kir 7.1 in hypothalamic neurons
